MNXR96464: Cytochrome b6/f complex

Reaction: 2 PMF (MNXM01) [side 1] + Plastoquinol (MNXM145595) [side 2] + 2 Ferricytochrome c6 (MNXM146389) [side 2] = 2 PMF (MNXM01) [side 2] + Plastoquinone (MNXM145596) [side 2] + 2 Ferrocytochrome c6 (MNXM146395) [side 2]
Not balanced or not checked. Transport between compartments.
Compounds:
- PMF (MNXM01; mnx:PMF), H, charge 1, SMILES [H+]
- Plastoquinol (MNXM145595; biggM:pqh2)
- Ferricytochrome c6 (MNXM146389; biggM:ficytc6)
- Plastoquinone (MNXM145596; biggM:pq)
- Ferrocytochrome c6 (MNXM146395; biggM:focytc6)

The same reaction in each source database:
- BiGG CBFC2 (Cytochrome b6/f complex): 4 H+ [u] + 2 Ferrocytochrome c6 [u] + Plastoquinone [u] = 2 H+ [cytosol] + 2 Ferricytochrome c6 [u] + Plastoquinol [u]
- BiGG CBFC2pp (Cytochrome b6/f complex periplasm): 4 H+ [periplasm] + Plastoquinone [periplasm] + 2 Ferrocytochrome c6 [periplasm] = 2 H+ [cytosol] + Plastoquinol [periplasm] + 2 Ferricytochrome c6 [periplasm]
